ATP2A3 (ATPase, Ca++ transporting, ubiquitous)
Signalling relations curated in SPIKE. Organism: Homo sapiens.

- Member of: ATP2A (family)
- Interacts with: CFTR (Y2H) [PMID 17145710]; BRF2 (Y2H) [PMID 17145710]; HLA-A (Y2H) [PMID 17145710]; WRAP73 (Y2H) [PMID 17145710, 17353931]; NCK1 [PMID 17474147]